# NrtR regulon

Organism: Aeromonas salmonicida subsp. salmonicida A449
Source: RegPrecise 3
Regulator type: Transcription factor
Regulation mode: repressor
Size: 3 genes in 2 operons
Method: comparative genomics reconstruction; positions are relative to the first gene's start codon

Regulated operons:
Operon nrtR
  Site: TCGTGTGATATTATCTACCAA at -52 (score 5.9)
  nrtR (ASA_0115): Nudix-related transcriptional regulator NrtR
Operon pncA-pncB
  Site: TTGGTAGATAATATCACACGA at -43 (score 5.9)
  pncA (ASA_0114): Nicotinamidase (EC 3.5.1.19)
  pncB (ASA_0113): Nicotinate phosphoribosyltransferase (EC 2.4.2.11)

Biological process: NAD biosynthesis
Effector: Adenosine diphosphate ribose
Regulator family: NrtR
Regulator locus tag: ASA_0115
Regulog: NrtR - Psychromonadaceae/Aeromonadales
